Pathway: Renin-angiotensin system inhibitors
KEGG reference pathway map07217
Class: Pathway map

[Compounds]
- Succinylproline (C11711)
- Teprotide (C11712)

[References]
- Sano T et al. [Medicinal Chemistry, an Introduction (7th ed)] (In Japanese) Nankodo (2002)
- Fukai S. [New Drugs Today (6th ed)] (In Japanese) Jiho (1995)
- Walter S. Drug Discovery: A History Wiley (2005)
- Japan Pharmaceutical Association (ed). [Face of Medecine: Structure Activity Relationship] (In Japanese) Yakuji Nippo (1999)
- Lewis RJ and Garcia ML. Therapeutic potential of venom peptides. Nat Rev Drug Discov 2:790-802 (2003) doi:10.1038/nrd1197
- Timmermans PB. Pharmacological properties of angiotensin II receptor antagonists. Can J Cardiol 15 Suppl F:26F-8F (1999)
- PubMed ids linked to this entry: 10579749, 14526382
